protein-N(pi)-phosphohistidine--D-sorbitol phosphotransferase
Rhea reaction RHEA:42484

Enzyme classification: EC 2.7.1.198, protein-N(pi)-phosphohistidine--D-sorbitol phosphotransferase
Equation: D-sorbitol(out) + N(pros)-phospho-L-histidyl-[protein] = D-sorbitol 6-phosphate(in) + L-histidyl-[protein]
Participants:
- D-sorbitol [D-glucitol] (outside): CHEBI:17924; formula C6H14O6, charge 0; SMILES OC[C@@H](O)[C@@H](O)[C@H](O)[C@@H](O)CO
- N(pros)-phospho-L-histidyl-[protein]: GENERIC:9746; reactive part N(pros)-phospho-L-histidine residue (CHEBI:64837)
- D-sorbitol 6-phosphate [D-glucitol 6-phosphate(2−)] (inside): CHEBI:60084; formula C6H13O9P, charge -2; SMILES O=P([O-])([O-])OC[C@@H](O)[C@@H](O)[C@H](O)[C@@H](O)CO
- L-histidyl-[protein]: GENERIC:9745; reactive part L-histidine residue (CHEBI:29979)
Reaction SMILES (left to right): OC[C@@H](O)[C@@H](O)[C@H](O)[C@@H](O)CO.*N[C@@H](CC1=CN=CN1P(=O)([O-])[O-])C(*)=O>>O=P([O-])([O-])OC[C@@H](O)[C@@H](O)[C@H](O)[C@@H](O)CO.*N[C@@H](CC1=CNC=N1)C(*)=O
Status: approved, transport across a membrane, chemically balanced.
Cross-references: EcoCyc TRANS-RXN-169; MetaCyc TRANS-RXN-169; KEGG R05820

Enzymes curated in Swiss-Prot (3 proteins, 3 organisms):
- Escherichia coli (strain K12): srlE, PTS system glucitol/sorbitol-specific EIIB component (P56580; experimental; PMID:1100608)
- Clostridium beijerinckii (strain ATCC 51743 / NCIMB 8052) (Clostridium acetobutylicum): srlE, PTS system glucitol/sorbitol-specific EIIB component (O32333; by similarity)
- Erwinia amylovora (Fire blight bacteria): srlE, PTS system glucitol/sorbitol-specific EIIB component (O32522; by similarity)

Literature: PMID:8875915, PMID:1100608
